Guanylyl cyclase, soluble (GUCY1A2, GUCY1B3)

Organism: Homo sapiens

Subunits
Guanylate cyclase soluble subunit alpha-2 (GUCY1A2, UniProt P33402), EC 4.6.1.2. Has guanylyl cyclase on binding to the beta-1 subunit. Isoform 2 acts as a negative regulator of guanylyl cyclase activity as it forms non-functional heterodimers with the beta subunits.
Guanylate cyclase soluble subunit beta-1 (GUCY1B3, UniProt Q02153), EC 4.6.1.2

Regulation
Nitric oxide activates (+) Guanylyl cyclase, soluble (GUCY1A2, GUCY1B3)